ACVR1C (activin A receptor type 1C)
Homo sapiens, iPTMnet

Substrates (phosphorylation sites) (1):
- SMAD2 (SMAD family member 2): S465 (neXtProt); S467 (neXtProt); PMID 16709598
